E2 NEDD8-conjugating enzyme
EC 2.3.2.34
Class: Transferases > Acyltransferases > Aminoacyltransferases
Systematic name: [E1 NEDD8-activating enzyme]-S-[NEDD8 protein]-yl-L-cysteine:[E2 NEDD8-conjugating enzyme] [NEDD8-protein]-yl transferase
Also called: NEDD8-carrier-protein E2; NEDD8-conjugating enzyme E2; UBE2M (gene name); UBE2F (gene name)

## Reaction
- [E1 NEDD8-activating enzyme]-S-[NEDD8 protein]-yl-L-cysteine + [E2 NEDD8-conjugating enzyme]-L-cysteine = [E1 NEDD8-activating enzyme]-L-cysteine + [E2 NEDD8-conjugating enzyme]-S-[NEDD8-protein]-yl-L-cysteine

## Substrates
- [E1 NEDD8-activating enzyme]-S-[NEDD8 protein]-yl-L-cysteine; [E2 NEDD8-conjugating enzyme]-L-cysteine

## Products
- [E1 NEDD8-activating enzyme]-L-cysteine; [E2 NEDD8-conjugating enzyme]-S-[NEDD8-protein]-yl-L-cysteine

## Comment
- Some RING-type E3 ubiquitin transferases (EC 2.3.2.27) are not able to bind a substrate protein directly. Instead, they form complexes with a cullin scaffold protein and a substrate recognition module, which are known as CRL (Cullin-RING-Ligase) complexes. The cullin protein needs to be activated by the ubiquitin-like protein NEDD8 in a process known as neddylation. Like ubiquitin, the NEDD8 protein ends with two glycine residues. EC 6.2.1.64, E1 NEDD8-activating enzyme, activates NEDD8 in an ATP-dependent reaction by forming a high-energy thioester intermediate between NEDD8 and one of its cysteine residues. The activated NEDD8 is subsequently transferred to a cysteine residue of an E2 NEDD8-conjugating enzyme, and is eventually conjugated to a lysine residue of specific substrates in the presence of the appropriate E3 transferase (EC 2.3.2.32, cullin-RING-type E3 NEDD8 transferase).

## Orthologs
- ubiquitin-conjugating enzyme E2 M (UBE2M, UBC12, K10579): human UBE2M; budding yeast UBC12; Arabidopsis AT2G18600, RCE1
- ubiquitin-conjugating enzyme E2 F (UBE2F, K10687): human UBE2F

## History
- EC 2.3.2.34 created 2020

## References
- Osaka F et al. A new NEDD8-ligating system for cullin-4A. Genes Dev 12:2263-8 (1998) PMID:9694792
- Gong L and Yeh ET. Identification of the activating and conjugating enzymes of the NEDD8 conjugation pathway. J Biol Chem 274:12036-42 (1999) PMID:10207026
- Huang DT et al. A unique E1-E2 interaction required for optimal conjugation of the ubiquitin-like protein NEDD8. Nat Struct Mol Biol 11:927-35 (2004) PMID:15361859
- Huang DT et al. E2-RING expansion of the NEDD8 cascade confers specificity to cullin modification. Mol Cell 33:483-95 (2009) PMID:19250909
